Organism: Homo sapiens

Steps:

Step 1: Binding
Equation: IL-2 gene [chromatin] + AP-1 {form 1} [nucleus] -> AP-1:responsive element (IL2) [nucleus]
Where:
  IL-2 gene = complex of responsive element (IL-2) (DNA), coding region (IL-2) (IMR_0100839) (DNA)
  responsive element (IL-2) (DNA): any of IGS_0000021, IGS_0000019, IGS_0000018
  AP-1 {form 1} = complex of fos, c-JUN_p {phosphorylated}
  fos: any of FOS, FOSB, FOSL2, FOSL1
  c-JUN_p: any of JUN
  AP-1:responsive element (IL2) = complex of AP-1 {form 1}, IL-2 gene
Evidence (PubMed): 7546397, 11094261
Follows, from another pathway: JNK cascade ( CD4 T cell receptor signaling )

Participating genes (9): FOS, FOSB, FOSL1, FOSL2, IGS_0000018, IGS_0000019, IGS_0000021, IMR_0100839, JUN

Name of the pathway: Gene expression of IL2 by AP-1 ( CD4 T cell receptor signaling )
INOH (Pathway Commons 12) IEV_0002206

Evidence (PubMed): 7546397, 11094261